Hippo signaling in Drosophila: recent advances and insights
Hippo signaling in Drosophila: recent advances and insights. Binnaz Kucuk Staley, et al. Dev Dyn. ;241(1):3-15. PMC3426292, Figure 1

The model depicts most identified components of the Drosophila Hpo pathway, grouped into modules as discussed in the text. These include the Hpo kinase cassette (outlined in green), the Mer-ex complex (outlined in purple), the Fat branch of the pathway (outlined in orange), and transcription factors (within nucleus, shaded grey). Arrows depict key regulatory connections, pointed arrows show activating effects, block arrows show inhibiting effects.

Possible Drosophila melanogaster genes, matched automatically to the figure's text: lft, jub, kibra, ds, dco, Zyx, hpo, fi, aPKC, fj, app, mats, wts, mop, Mad, yki, sd, hth
